Organism: Mus musculus

Ligands in cell-cell communication lists:
- Ihh (Indian hedgehog protein): listed by Baccin 2020, Cain 2020, CellTalkDB, ConnectomeDB2025, LIANA mouse consensus, NicheNet v1, OmniPath ligrecextra, Skelly 2018; inferred from the human pair; predicted; secreted ligand; curators' verdict: not expressed; PMID 20519495
- Shh (Sonic hedgehog protein): listed by Baccin 2020, Cain 2020, CellTalkDB, ConnectomeDB2025, LIANA mouse consensus, NicheNet v1, OmniPath ligrecextra, Skelly 2018; stimulation; secreted ligand; curators' verdict: not expressed; PMID 17504941, 23940460, 25117422, 16647304, 17086203, 20519495
- Dhh (Desert hedgehog protein): listed by Baccin 2020, Cain 2020, ConnectomeDB2025, LIANA mouse consensus, OmniPath ligrecextra, Skelly 2018; inferred from the human pair; secreted ligand; curators' verdict: scavenger; PMID 20519495, 18698484
- Ntn3 (Netrin-3): listed by LIANA mouse consensus, NicheNet v1, OmniPath ligrecextra; stimulation; PMID 15520228
- Tbc1d24 (TBC1 domain family member 24): listed by Baccin 2020, OmniPath ligrecextra, Skelly 2018; secreted ligand; curators' verdict: incorrect; PMID 15520228
- Cdh1 (Cadherin-1): listed by NicheNet v1; predicted
- Cdh15 (Cadherin-15): listed by NicheNet v1; predicted
- Cdh2 (Cadherin-2): listed by NicheNet v1; predicted
- Cripto (Teratocarcinoma-derived growth factor): listed by ConnectomeDB2025; inferred from the human pair; PMID 32876567

Receptor: Cdon
Protein name: Cell adhesion molecule-related/down-regulated by oncogenes